# Absent reflex
Organism: Homo sapiens
Source: DisGeNet, disease

Members (5):
- ABAT, ATXN7, CHRNB2, PMP22, TTPA